# SPPL3
Organism: Homo sapiens
Identifier: Q8TCT6
Protein name: Signal peptide peptidase-like 3

Regulation collected from pathway and interaction resources:
FOXP3 (Forkhead box protein P3) regulates transcription of SPPL3 [HTRIdb; PMID 20554955]

Intercellular roles and location: intracellular, transmembrane